Organism: Homo sapiens
Source: OmniPath curated transcription factor targets

Targets, with the resources that list them (1):
- LGR5 (leucine rich repeat containing G protein-coupled receptor 5): CollecTRI, DoRothEA, TRRUST; PMID 23793848

Transcription factor: OLIG2 (oligodendrocyte transcription factor 2)
